# sigG regulon

Organism: Bacillus subtilis subsp. subtilis str. 168
Source: Abasy Atlas

Activated targets (149):
- yutC (BSU32320), lipoprotein: weak evidence
- yoaR (BSU18720), hypothetical protein: weak evidence
- gdh (BSU03930), glucose 1-dehydrogenase: weak evidence
- yoyE (BSU19639), hypothetical protein: weak evidence
- gerKB (BSU03720), spore germination protein KB: weak evidence
- gerKC (BSU03710), spore germination protein KC: weak evidence
- yfiL (BSU08310), ABC transporter ATP-binding protein: weak evidence
- yfiM (BSU08320), transport permease YfiM: weak evidence
- sspJ (BSU33340), small acid-soluble spore protein J: weak evidence
- sspK (BSU08550), small acid-soluble spore protein K: weak evidence
- sspH (BSU08110), small acid-soluble spore protein H: weak evidence
- sspI (BSU28660), small acid-soluble spore protein I: weak evidence
- sspF (BSU00450), small acid-soluble spore protein SspF: weak evidence
- sspD (BSU13470), small acid-soluble spore protein D: weak evidence
- sspE (BSU08660), small acid-soluble spore protein gamma-type: weak evidence
- sspB (BSU09750), small acid-soluble spore protein B: weak evidence
- sspC (BSU19950), small acid-soluble spore protein C: weak evidence
- spoVAEA (BSU23401), stage V sporulation protein AE: weak evidence
- sspA (BSU29570), small acid-soluble spore protein A: weak evidence
- new_1569226_1569349_c: weak evidence
- ctpB (BSU35240), carboxy-terminal processing protease CtpB: weak evidence
- yojJ (BSU19430), hypothetical protein: weak evidence
- sspP (BSU17980), small acid-soluble spore protein P: weak evidence
- yndE (BSU17760), spore germination protein YndE: weak evidence
- yndD (BSU17750), membrane protein: weak evidence
- yndF (BSU17770), spore germination protein YndF: weak evidence
- yitU (BSU11140), phosphatase YitU: weak evidence
- gerBA (BSU35800), spore germination protein B1: weak evidence
- ccpB (BSU40870), catabolite control protein B: weak evidence
- gerBC (BSU35820), spore germination protein B3: weak evidence
- yxzF (BSU38610), hypothetical protein: weak evidence
- spoIIAB (BSU23460), anti-sigma F factor: weak evidence
- spoIIAA (BSU23470), anti-sigma F factor antagonist: weak evidence
- yitF (BSU10970), isomerase: weak evidence
- yitG (BSU10980), MFS transporter: weak evidence
- csbX (BSU27760), alpha-ketoglutarate permease: weak evidence
- ypeB (BSU22920), sporulation protein YpeB: weak evidence
- rsfA (BSU37620), prespore-specific transcriptional regulator RsfA: weak evidence
- spoIVB (BSU24230), peptidase S55: weak evidence
- gerKA (BSU03700), spore germination protein KA: weak evidence
- yhcQ (BSU09180), spore coat protein F: weak evidence
- yhcV (BSU09230), CBS domain-containing protein YhcV: weak evidence
- yteA (BSU30840), hypothetical protein: weak evidence
- spoVT (BSU00560), stage V sporulation protein T: weak evidence
- bofC (BSU27750), general stress protein BofC: weak evidence
- pdaA (BSU07980), polysaccharide deacetylase PdaA: weak evidence
- yhcN (BSU09150), lipoprotein: weak evidence
- yhcM (BSU09140), hypothetical protein: weak evidence
- exoA (BSU40880), 5'-3' exonuclease: weak evidence
- stoA (BSU13840), sporulation thiol-disulfide oxidoreductase A: weak evidence
- ligd (BSU13400), ATP-dependent DNA ligase subunit; 5'-2-deoxyribose-5-phosphate (dRP) lyase: weak evidence
- yisY (BSU10900), AB hydrolase superfamily protein YisY: weak evidence
- gerAA (BSU33050), spore germination protein A1: weak evidence
- gerAB (BSU33060), spore germination protein A2: weak evidence
- gerAC (BSU33070), spore germination protein A3: weak evidence
- yckD (BSU03400), hypothetical protein: weak evidence
- ybaK (BSU01520), hypothetical protein: weak evidence
- sigE (BSU15320), RNA polymerase sigma-E factor: weak evidence
- ybxH (BSU02080), hypothetical protein: weak evidence
- sigG (BSU15330), RNA polymerase sigma-G factor: weak evidence
- sigF (BSU23450), RNA polymerase sigma-F factor: weak evidence
- sleB (BSU22930), spore cortex-lytic enzyme: weak evidence
- yusN (BSU32860), hypothetical protein: weak evidence
- splA (BSU13920), transcriptional regulator SplA: weak evidence
- yfiN (BSU08330), transport permease YfiN: weak evidence
- ylzJ (BSU16799), hypothetical protein: weak evidence
- sspO (BSU17990), small acid-soluble spore protein O: weak evidence
- spoIIGA (BSU15310), sporulation sigma-E factor-processing peptidase: weak evidence
- ydfR (BSU05530), hypothetical protein: weak evidence
- sspL (BSU22000), small acid-soluble spore protein L: weak evidence
- sspM (BSU22290), small acid-soluble spore protein M: weak evidence
- tepA (BSU16790), translocation-enhancing protein TepA: weak evidence
- yczF (BSU03690), hypothetical protein: weak evidence
- tlp (BSU18030), small acid-soluble spore protein Tlp: weak evidence
- yuzA (BSU31380), membrane protein: weak evidence
- glcU (BSU03920), glucose uptake protein GlcU: weak evidence
- yqjB (BSU23940), L,D-transpeptidase YqjB: weak evidence
- yqjC (BSU23930), hypothetical protein: weak evidence
- yfhE (BSU08500), hypothetical protein: weak evidence
- yfhD (BSU08490), hypothetical protein: weak evidence
- ykzD (BSU13290), hypothetical protein: weak evidence
- ykzE (BSU13510), hypothetical protein: weak evidence
- pbpF (BSU10110), penicillin-binding protein 1F: weak evidence
- yxlJ (BSU38620), 3-methyladenine DNA glycosylase: weak evidence
- yizC (BSU11139), hypothetical protein: weak evidence
- yozQ (BSU18600), hypothetical protein: weak evidence
- yfhQ (BSU08630), A/G-specific adenine glycosylase YfhQ: weak evidence
- yxeD (BSU39590), hypothetical protein: weak evidence
- ykzP (BSU13509), hypothetical protein: weak evidence
- yabK (BSU00540), hypothetical protein: weak evidence
- gerD (BSU01550), spore germination protein GerD: weak evidence
- yvdQ (BSU34510), hypothetical protein: weak evidence
- yvdP (BSU34520), FAD-linked oxidoreductase YvdP: weak evidence
- spoVAEB (BSU23402), stage V sporulation protein AEB: weak evidence
- yrdR (BSU26620), transporter: weak evidence
- gpr (BSU25540), germination protease: weak evidence
- yhdB (BSU09350), hypothetical protein: weak evidence
- new_1077024_1077320_c: weak evidence
- phoA (BSU09410), alkaline phosphatase: weak evidence
- yveA (BSU34470), aspartate-proton symporter: weak evidence
- splB (BSU13930), spore photoproduct lyase: weak evidence
- sspN (BSU18020), small acid-soluble spore protein N: weak evidence
- ydfS (BSU05540), hypothetical protein: weak evidence
- yuzM (BSU32859), hypothetical protein: weak evidence
- spoVAC (BSU23420), stage V sporulation protein AC: weak evidence
- spoVAB (BSU23430), stage V sporulation protein AB: weak evidence
- spoVAA (BSU23440), stage V sporulation protein AA: weak evidence
- spoVAF (BSU23390), stage V sporulation protein AF: weak evidence
- csgA (BSU02070), sigma-G-dependent sporulation-specific SASP protein: weak evidence
- spoVAD (BSU23410), stage V sporulation protein AD: weak evidence
- ylyA (BSU15440), hypothetical protein: weak evidence
- ypzG (BSU22169), hypothetical protein: weak evidence
- ypzF (BSU22019), hypothetical protein: weak evidence
- ypzA (BSU21950), hypothetical protein: weak evidence
- yrzR (BSU27469), hypothetical protein: weak evidence
- yrzQ (BSU27468), hypothetical protein: weak evidence
- ypzI (BSU22869), hypothetical protein: weak evidence
- dacF (BSU23480), D-alanyl-D-alanine carboxypeptidase DacF: weak evidence
- ylaJ (BSU14800), lipoprotein: weak evidence
- yrzO (BSU26619), hypothetical protein: weak evidence
- fabL (BSU08650), enoyl-[acyl-carrier-protein] reductase [NADPH] FabL: weak evidence
- ykoS (BSU13380), membrane protein: weak evidence
- yyxA (BSU40360), sporulation membrane serine protease: weak evidence
- ykoT (BSU13390), glycosyltransferase YkoT: weak evidence
- chaA (BSU07920), H+/Ca2+ antiporter: weak evidence
- yfkD (BSU07930), hypothetical protein: weak evidence
- pbpG (BSU37510), penicillin-binding protein 2D: weak evidence
- yrrD (BSU27470), hypothetical protein: weak evidence
- yfkQ (BSU07790), membrane protein: weak evidence
- yfkR (BSU07780), spore germination protein YfkR: weak evidence
- yfkS (BSU07770), hypothetical protein: weak evidence
- yfkT (BSU07760), spore germination protein YfkT: weak evidence
- yraF (BSU26960), spore coat protein F: weak evidence
- yraG (BSU26950), spore coat protein F: weak evidence
- yraD (BSU26990), spore coat protein F: weak evidence
- yraE (BSU26980), hypothetical protein: weak evidence
- gerBB (BSU35810), spore germination protein B2: weak evidence
- lysA (BSU23380), diaminopimelate decarboxylase: weak evidence
- azoR2 (BSU33540), NADH:dichloroindophenol oxidoreductase (2-methylhydroquinone resistance): weak evidence
- ymfJ (BSU16880), hypothetical protein: weak evidence
- spoIIP (BSU25530), stage II sporulation protein P: weak evidence
- adhB (BSU26970), zinc-type alcohol dehydrogenase: weak evidence
- cwlD (BSU01530), germination-specific N-acetylmuramoyl-L-alanine amidase: weak evidence
- yqfX (BSU25080), hypothetical protein: weak evidence
- ytzC (BSU30470), hypothetical protein: weak evidence
- ykvU (BSU13830), sporulation protein YkvU: weak evidence
- ku (BSU13410), ATP-dependent DNA ligase subunit Ku; AP/deoxyribose 5'-phosphate (5'-dRP)-lyase: weak evidence
- ytzL (BSU30739), hypothetical protein: weak evidence
- yfhF (BSU08510), epimerase family protein YfhF: weak evidence

Regulator gene: BSU15330, RNA polymerase sporulation-specific sigma factor (sigma-G)
